MNXR146876: reaction in the MetaNetX namespace

Reaction: L-Glutamyl-tRNA(Glu) (MNXM731035) = Protein (MNXM733321)
Not balanced or not checked.

The same reaction in each source database:
- KEGG R00169: Protein <=> L-Glutamyl-tRNA(Glu)
